EC 1.13.11.41: 2,4'-dihydroxyacetophenone dioxygenase (BRENDA)
Reaction: 2,4'-dihydroxyacetophenone + O2 = 4-hydroxybenzoate + formate
Class: Oxidoreductases > Acting on single donors with incorporation of molecular oxygen (oxygenases) > With incorporation of two atoms of oxygen
Synonyms: (4-hydroxybenzoyl)methanol oxygenase, DAD, DHAP dioxygenase
KEGG pathways: Microbial metabolism in diverse environments

Protein in Alcaligenes sp.: Q9REI7 [Hopper 1986, Hopper 1999, Keegan 2014, Beaven 2014, Guo 2015, Zhang 2017]; studied in [Banerjee 2021]
Reaction and mechanism in Alcaligenes sp.: 2,4'-dihydroxyacetophenone + O2 = 4-hydroxybenzoate + formate (the cleavage mechanism of the aliphatic C-C bond catalyzed by 2,4'-dihydroxyacetophenone dioxygenase, quantum mechanics/molecular mechanics calculations. The reactant complex may firstly undergo a triplet-quintet crossing to initiate the reaction and then the subsequent chemistry mainly occurs on the quintet state surface, modeling of the enzyme-substrate complex, overview) [Zhang 2017]
Natural substrates and products in Alcaligenes sp.: (4-hydroxybenzoyl)methanol + O2 -> 4-hydroxybenzoic acid + formic acid [Hopper 1986]; 2,4'-dihydroxyacetophenone + O2 -> 4-hydroxybenzoate + formate [Keegan 2014, Beaven 2014, Guo 2015, Zhang 2017]; enzyme DAD is very unusual in that it is involved in C-C bond cleavage in a substituent of the aromatic ring instead of cleaving within the aromatic ring of the substrate [Keegan 2014, Beaven 2014, Guo 2015, Zhang 2017]
Substrates and products in Alcaligenes sp.: 2,4'-dihydroxyacetophenone + O2 -> 4-hydroxybenzoate + formate [Hopper 1986]; modeling of substrate binding in the active site, overview [Keegan 2014]; 2,4'-dihydroxyacetophenone + O2 -> 4-hydroxybenzoate + formate (the substrate for the enzyme is bound in the protonated form) [Banerjee 2021]
Metals and ions in Alcaligenes sp.: Fe2+ (contains one atom of iron per molecule of enzyme) [Hopper 1986]; Fe2+ (one non-heme iron per enzyme subunit. The catalytic iron is coordinated by three histidine residues, H76, H78 and H114 in strands II and VII, within a buried active-site cavity, and an additional ligand) [Keegan 2014]; Fe2+ (one non-heme iron per enzyme subunit) [Beaven 2014]; Fe2+ (ha catalytic function and is coordinated by His76, His78, and His116, structure and catalytic mechanism, overview) [Zhang 2017]; Iron (the enzyme first binds to iron(III) and subsequently transfers an electron to the iron center, reducing it to iron(II)) [Banerjee 2021]
Specific activity in Alcaligenes sp.: 3.4 µmol/min/mg [Hopper 1986]; 2.85 µmol/min/mg [Hopper 1999]
Function in Alcaligenes sp.: active site structure and substrate binding structure, modeling, overview [Keegan 2014]; physiological function (as a bacterial dioxygenase, DAD plays an important environmental role in the aerobic catabolism of aromatic compounds) [Beaven 2014]
Subunits in Alcaligenes sp.: tetramer (4 * 21000, SDS-PAGE) [Hopper 1999]; tetramer (4 * 20364, amino acid sequence) [Hopper 1999]; tetramer (4 * 20379, electrospray MS) [Hopper 1999]; enzyme tertiary and quarternary structure analysis [Keegan 2014]; tetramer (4 * 20300, recombinant wild-type enzyme, SDS-PAGE) [Keegan 2014, Guo 2015]; tetramer (4 * 20300, SDS-PAGE) [Beaven 2014]; dimer (2 * 20300, recombinant chymotrypsinolysed DAD, SDS-PAGE) [Guo 2015]
Molecular weight in Alcaligenes sp.: 20364 Da (4 * 20364, amino acid sequence) [Hopper 1999]; 20379 Da (4 * 20379, electrospray MS) [Hopper 1999]; 21000 Da (4 * 21000, SDS-PAGE) [Hopper 1999]; 81600-87000 Da (gel filtration) [Hopper 1999]; 83000 Da (gel filtration, BioSil TSK-125 column) [Hopper 1999]; 87000 Da (Sephacryl S200) [Hopper 1999]; 40000 Da (recombinant chymotrypsinolysed enzyme, gel filtration and analytical ultracentrifugation) [Guo 2015]; 80000 Da (recombinant wild-type enzyme, gel filtration and analytical ultracentrifugation) [Guo 2015]
Storage in Alcaligenes sp.: -20°C [Hopper 1986]
Crystal structure in Alcaligenes sp.: purified recombinant His-tagged chymotrypsinolysed enzyme, 5 mg/ml protein in 50 mM Tris, pH 7.5, 100 mM NaCl, 1 mM 2-mercaptoethanol is mixed with a solution containing 10% w/v PEG 1000 and 10% PEG 8000, X-ray diffraction structure determination and analysis at 2.2 A resolution. The use of limited chymotrypsinolysis, which apparently results in removal of the first 20 or so N-terminal residues of DAD, is necessary for crystallization of the protein [Keegan 2014]; purified recombinant detagged chymotrypsinolysed enzyme, 5 mg/ml protein in 50 mM Tris, pH 7.5, 100 mM NaCl, 1 mM 2-mercaptoethanol is mixed with a solution containing 10% w/v PEG 1000 and 10% PEG 8000, X-ray diffraction structure determination and analysis at 2.2 A resolution. The use of limited chymotrypsinolysis, which apparently results in removal of the first 20 or so N-terminal residues of DAD, is necessary for crystallization of the protein [Beaven 2014]; hanging drop vapour diffusion method, mixing of 5 mg/ml protein in 50 mM Tris, pH 7.3, 100 mM NaCl, and mM 4-hydroxybenzoic acid or 0.1 mM 4-aminobenzamidine, with reservoir solution containing 0.1 M sodium cacodylate pH 5.9-6.8 and 1.1-1.6 M sodium acetate, method optimization, X-ray diffraction structure determination and analysis at 1.88 A resolution. The use of limited chymotrypsinolysis, which apparently results in removal of the first 20 or so N-terminal residues of DAD, is necessary for crystallization of the protein [Guo 2015]
Cloning in Alcaligenes sp.: gene cloned, sequenced and expressed in Escherichia coli N-4830, nucleotide sequence of the gene dad deposited in the GenBank (r)/EMBL/DDBJ nucleotide sequence databases [Hopper 1999]; recombinant expression of His-tagged enzyme in Escherichia coli strain BL21(DE3) [Keegan 2014, Beaven 2014]
Purification in Alcaligenes sp.: partially [Hopper 1986]; recombinant His-tagged enzyme from Escherichia coli strain BL21(DE3) by nickel affinity chromatography [Keegan 2014]; recombinant His-tagged enzyme from Escherichia coli strain BL21(DE3) by nickel affinity chromatography, removal of the His-tag by thrombin cleavage [Beaven 2014]
Names used in Alcaligenes sp.: DAD [Keegan 2014, Beaven 2014, Guo 2015, Zhang 2017, Banerjee 2021]; DHAP dioxygenase [Banerjee 2021]

Protein in Burkholderia sp.: dad (F7J5X4) (isolated from a soil ssampple in Gifu, Japan, gene dad) [Enya 2012]
Natural substrates and products in Burkholderia sp.: 2,4'-dihydroxyacetophenone + O2 -> 4-hydroxybenzoate + formate [Enya 2012]
Substrates and products in Burkholderia sp.: 2,4'-dihydroxyacetophenone + O2 -> 4-hydroxybenzoate + formate (anaerobic conditions) [Enya 2012]; 2-hydroxyacetophenone is a poor substrate [Enya 2012]
Metals and ions in Burkholderia sp.: Fe2+ (the enzyme contains 1.69 mol of non-heme iron per mol of enzyme, His77, His79, His115, and Glu96 in the cupin fold are putative metal ligands, Fe2+ weakly activates the enzyme) [Enya 2012]; poor or no effects by Fe3+, Ca2+ and Mg2+ [Enya 2012]
Activators (+) in Burkholderia sp.: 2-mercaptoethanol (slight activation) [Enya 2012]
Inhibitors (-) in Burkholderia sp.: 1,10-phenanthroline [Enya 2012]; 2,2'-dipyridine [Enya 2012]; 4-chloromercuribenzoate [Enya 2012]; 8-hydroxyquinoline [Enya 2012]; Co2+ [Enya 2012]; Cu2+ (strong inhibition) [Enya 2012]; diethyldicarbonate [Enya 2012]; Hg2+ (strong inhibition) [Enya 2012]; Ni2+ [Enya 2012]; Tiron [Enya 2012]; Zn2+ [Enya 2012]
KM in Burkholderia sp.: 0.0016 mM for 2,4'-dihydroxyacetophenone (pH 7.0, 25°C, recombinant enzyme) [Enya 2012]
Specific activity in Burkholderia sp.: 0.042 µmol/min/mg (crude enzyme extract of strain AZ11, pH 7.0, 25°C) [Enya 2012]; 0.33 µmol/min/mg (crude enzyme extract of recombinant Escherichia coli strain JM109 expressing gene dad, pH 7.0, 25°C) [Enya 2012]
Function in Burkholderia sp.: metabolism (the enzyme is involved in degradation of bisphenol A) [Enya 2012]; physiological function (the enzyme is involved in degradation of bisphenol A) [Enya 2012]
Subunits in Burkholderia sp.: homotetramer (4 * 23000, recombinant enzyme, SDS-PAGE) [Enya 2012]
Molecular weight in Burkholderia sp.: 23000 Da (4 * 23000, recombinant enzyme, SDS-PAGE) [Enya 2012]; 90000 Da (recombinant enzyme, gel filtration) [Enya 2012]
pH optimum in Burkholderia sp.: 6-7 [Enya 2012]
Temperature optimum in Burkholderia sp.: 25 °C (assay at) [Enya 2012]
Thermal stability in Burkholderia sp.: 70 °C (purified enzyme, 20 min, over 80% activity remaining) [Enya 2012]
Cloning in Burkholderia sp.: gene dad, DNA and amino acid sequence determination and analysis, sequence comparisons, overexpression in Escherichia coli strain JM109 [Enya 2012]
Purification in Burkholderia sp.: recombinant enzyme 39fold from Escherichia coli strain JM109 by heat treatment, ammonium sulfate fractionation, gel filtration, and anion exchange chromatography, native enzyme 17fold from strain AZ11 by gel filtration, anion exchange and hydrophobic interaction chromatography [Enya 2012]
Names used in Burkholderia sp.: DAD [Enya 2012]; DHAP dioxygenase [Enya 2012]

Protein in Burkholderia sp. AZ11: studied in [Roberts 2020]
Natural substrates and products in Burkholderia sp. AZ11: 2,4'-dihydroxyacetophenone + O2 -> 4-hydroxybenzoate + formate [Roberts 2020]
Metals and ions in Burkholderia sp. AZ11: Fe2+ (anaerobic reconstitution of the purified enzyme with five equivalents of Fe2+ results in an increase in activity of 7% which increases to 13% upon overnight incubation in air) [Roberts 2020]; Fe3+ (the enzyme contains a Fe3+ center) [Roberts 2020]; incubation of apoenzyme with Ca2+, Mg2+, Mn2+, Ni2+, or Zn2+ results in no effect on the background activity after either 2 h or overnight [Roberts 2020]
Inhibitors (-) in Burkholderia sp. AZ11: 4-hydroxybenzoate (product inhibition) [Roberts 2020]; Cu2+ [Roberts 2020]
Ki in Burkholderia sp. AZ11: 1.1 mM for 4-hydroxybenzoate (mutant enzyme V1M, at pH 6.0 and 20°C) [Roberts 2020]
KM in Burkholderia sp. AZ11: 0.00063 mM for 2,4'-dihydroxyacetophenone (mutant enzyme V1M, at pH 6.0 and 20°C) [Roberts 2020]
kcat in Burkholderia sp. AZ11: 2.32 s-1 for O2 (mutant enzyme V1M, at pH 6.0 and 20°C) [Roberts 2020]; 2.42 s-1 for 2,4'-dihydroxyacetophenone (mutant enzyme V1M, at pH 6.0 and 20°C) [Roberts 2020]
kcat/KM in Burkholderia sp. AZ11: 3800 mM-1 s-1 for 2,4'-dihydroxyacetophenone (mutant enzyme V1M, at pH 6.0 and 20°C) [Roberts 2020]
Subunits in Burkholderia sp. AZ11: homotetramer (4 * 20000, SDS-PAGE) [Roberts 2020]
Storage in Burkholderia sp. AZ11: 4°C, purified enzyme in 50 mM potassium phosphate buffer pH 7.0, several months, the enzyme remains stable [Roberts 2020]
Cloning in Burkholderia sp. AZ11: mutant enzyme V1M is expressed in Escherichia coli BL21(DE3) cells [Roberts 2020]
Purification in Burkholderia sp. AZ11: Q sepharose column chromatography [Roberts 2020]
Names used in Burkholderia sp. AZ11: DAD [Roberts 2020]

Protein in Alcaligenes sp. 4HAP: studied in [Manna 2018]
Natural substrates and products in Alcaligenes sp. 4HAP: 2,4'-dihydroxyacetophenone + O2 -> 4-hydroxybenzoate + formate [Manna 2018]
Metals and ions in Alcaligenes sp. 4HAP: Iron (the enzyme contains a catalytic iron center) [Manna 2018]
Names used in Alcaligenes sp. 4HAP: DAD [Manna 2018]

References:
[Hopper 1986] Hopper, D.J. Oxygenase properties of the (4-hydroxybenzoyl)methanol-cleavage enzyme from an Alcaligenes sp (1986), Biochem. J., 239, 469-472.
[Hopper 1999] Hopper, D.J.; Kaderbhai, M.A. 2,4'-Dihydroxyacetophenone dioxygenase (EC 1.13.11.41) from Alcaligenes sp. 4HAP: a novel enzyme with an atypical dioxygenase sequence (1999), Biochem. J., 344, 397-402.
[Enya 2012] Enya, M.; Aoyagi, K.; Hishikawa, Y.; Yoshimura, A.; Mitsukura, K.; Maruyama, K. Molecular and catalytic properties of 2,4'-dihydroxyacetophenone dioxygenase from Burkholderia sp. AZ11 (2012), Biosci. Biotechnol. Biochem., 76, 567-574.
[Keegan 2014] Keegan, R.; Lebedev, A.; Erskine, P.; Guo, J.; Wood, S.P.; Hopper, D.J.; Rigby, S.E.; Cooper, J.B. Structure of the 2,4'-dihydroxyacetophenone dioxygenase from Alcaligenes sp. 4HAP (2014), Acta Crystallogr. Sect. D, 70, 2444-2454 .
[Beaven 2014] Beaven, G.; Bowyer, A.; Erskine, P.; Wood, S.; McCoy, A.; Coates, L.; Keegan, R.; Lebedev, A.; Hopper, D.; Kaderbhai, M.; Cooper, J. Crystallization and preliminary X-ray characterization of the 2,4'-dihydroxyacetophenone dioxygenase from Alcaligenes sp. 4HAP (2014), Acta Crystallogr. Sect. F, 70, 823-826 .
[Guo 2015] Guo, J.; Erskine, P.; Coker, A.; Gor, J.; Perkins, S.; Wood, S.; Cooper, J. Extension of resolution and oligomerization-state studies of 2,4'-dihydroxyacetophenone dioxygenase from Alcaligenes sp. 4HAP (2015), Acta Crystallogr. Sect. F, 71, 1258-1263 .
[Zhang 2017] Zhang, S.; Wang, X.; Liu, Y. Cleavage mechanism of the aliphatic C-C bond catalyzed by 2,4'-dihydroxyacetophenone dioxygenase from Alcaligenes sp. 4HAP a QM/MM study (2017), Catal. Sci. Technol., 7, 911-922 .
[Manna 2018] Manna, R.; Malakar, T.; Jana, B.; Paul, A. Unraveling the crucial role of single active water molecule in the oxidative cleavage of aliphatic C-C bond of 2,4?-dihydroxyacetophenone catalyzed by 2,4'-dihydroxyacetophenone dioxygenase enzyme A quantum mechanics/molecular mechanics investigation (2018), ACS Catal., 8, 10043-10050 .
[Roberts 2020] Roberts, K.M.; Connor, G.C.; Cave, C.H.; Rowe, G.T.; Page, C.A. The metal- and substrate-dependences of 2,4'-dihydroxyacetophenone dioxygenase (2020), Arch. Biochem. Biophys., 691, 108441 .
[Banerjee 2021] Banerjee, A.; Li, J.; Molenda, M.A.; Opalade, A.A.; Adhikary, A.; Brennessel, W.W.; Malkhasian, A.Y.S.; Jackson, T.A.; Chavez, F.A. Probing the mechanism for 2,4'-dihydroxyacetophenone dioxygenase using biomimetic iron complexes (2021), Inorg. Chem., 60, 7168-7179 .